Ortholog: Vam6/Vps39-like protein vacuolar protein sorting-associated protein 39
KEGG ortholog K20183
Symbol: VPS39, VAM6

Pathways
  Autophagy - yeast (map04138)
  Autophagy - animal (map04140)
  Lysosome (map04142)
  Phagosome (map04145)
  Efferocytosis (map04148)
  Salmonella infection (map05132)

Functional classification
  KEGG Orthology (KO) > Brite Hierarchies > Protein families: genetic information processing > Membrane trafficking
  Membrane trafficking > Endosome - Lysosome transport > Tethering complex > Hops complex

Genes in model organisms
  Homo sapiens (human): VPS39
  Mus musculus (house mouse): Vps39
  Drosophila melanogaster (fruit fly): Vps39
  Caenorhabditis elegans (nematode): vps-39
  Saccharomyces cerevisiae (budding yeast): VAM6
  Arabidopsis thaliana (thale cress): EMB2754
  Rattus norvegicus (rat): Vps39
  Danio rerio (zebrafish): vps39
  Schizosaccharomyces pombe (fission yeast): vam6
  Oryza sativa japonica (Japanese rice): 4333909

Cross-references
  GO: 0030897

References
  Pols MS et al. The HOPS proteins hVps41 and hVps39 are required for homotypic and heterotypic late endosome fusion. Traffic 14:219-32 (2013) doi:10.1111/tra.12027
